fbxl18 (ZFIN:ZDB-GENE-050913-65)
Organism: Danio rerio
Type: Gene Ontology causal activity model

Annotated activities:
- fbxl18 acts causally upstream of or within sclerotome development [mutant phenotype: PMID 28630873]